Reaction: O2 + 2-Oxoglutarate + Deoxyguanidinoproclavaminic acid <-> H2O + CO2 + Succinate + Guanidinoproclavaminic acid (SABIO-RK)